Organism: Acetivibrio thermocellus (strain ATCC 27405 / DSM 1237 / JCM 9322 / NBRC 103400 / NCIMB 10682 / NRRL B-4536 / VPI 7372) (Clostridium thermocellum)

Member: Intracellular exo-alpha-(1->5)-L-arabinofuranosidase, gene Cthe_2548, UniProt A3DIH0, EC 3.2.1.55
  Hydrolysis of terminal non-reducing alpha-L-arabinofuranoside residues in alpha-L-arabinosides. PMID:16336192
  Location: Cytoplasm
  Function: Involved in the degradation of arabinan and is a key enzyme in the complete degradation of the plant cell wall. Catalyzes the cleavage of terminal alpha-(1->5)-arabinofuranosyl bonds in small oligosaccharides as alpha-(1->5)-linked arabinobiose/arabinotriose, but does not display significant activity against linear non-substituted arabinan. It is also highly efficient in the cleavage of alpha-(1->3)-linked arabinoside of xylobiose and of the alpha-(1->3)-linked arabinoside decorations of polymeric wheat arabinoxylan. It exhibits very low activity against sugar beet arabinan.

Pathway: L-arabinan degradation (glycan metabolism) in Acetivibrio thermocellus (strain ATCC 27405 / DSM 1237 / JCM 9322 / NBRC 103400 / NCIMB 10682 / NRRL B-4536 / VPI 7372) (Clostridium thermocellum).
